Caption: The nitric oxide (NO) and cyclic GMP (cGMP) cell signalling pathway (cells talking to each other). EDRF, endothelium-derived relaxing factor.
Paper: Nitric Oxide: The Coming of the Second Messenger. Ferid Murad. Rambam Maimonides Med J. 2011 Apr;2(2):e0038. PMC3678935, F3
Pathway figure: The nitric oxide (NO) and cyclic GMP (cGMP) cell signalling pathway (cells talking to each other)
